Pathway: UMP biosynthesis via de novo pathway
Organism: Lactobacillus gasseri (strain ATCC 33323 / DSM 20243 / BCRC 14619 / CIP 102991 / JCM 1131 / KCTC 3163 / NCIMB 11718 / NCTC 13722 / AM63)

Class: Pyrimidine metabolism

Sub-pathway: (S)-dihydroorotate from bicarbonate
Step 2 of 3: Aspartate carbamoyltransferase catalytic subunit, gene pyrB (LGAS_1090), UniProt Q043A9, EC 2.1.3.2
  carbamoyl phosphate + L-aspartate = N-carbamoyl-L-aspartate + phosphate + H(+) [RHEA:20013]
  Function: Catalyzes the condensation of carbamoyl phosphate and aspartate to form carbamoyl aspartate and inorganic phosphate, the committed step in the de novo pyrimidine nucleotide biosynthesis pathway.
  Evidence for the pathway: by sequence model
Step 3 of 3: Dihydroorotase, gene pyrC (LGAS_1089), UniProt Q043B0, EC 3.5.2.3
  (S)-dihydroorotate + H2O = N-carbamoyl-L-aspartate + H(+) [RHEA:24296]
  Cofactors: Zn(2+)
  Evidence for the pathway: by sequence model

Sub-pathway: UMP from orotate
Step 2 of 2: Orotidine 5'-phosphate decarboxylase, gene pyrF (LGAS_1093), UniProt Q043A6, EC 4.1.1.23
  orotidine 5'-phosphate + H(+) = UMP + CO2 [RHEA:11596]
  Function: Catalyzes the decarboxylation of orotidine 5'-monophosphate (OMP) to uridine 5'-monophosphate (UMP).
  Evidence for the pathway: by sequence model
